Pathway figure: Age-related alterations in receptors and signaling molecules of CD8 T cells
Paper: Signaling pathways in aged T cells – a reflection of T cell differentiation, cell senescence and host environment. Jörg J. Goronzy, et al. Semin Immunol. ;24(5):365-372. PMC3435478, F2
Automatic matches of the figure's words to Homo sapiens gene names (unchecked): CD28, IL7R, CD27, CSK, SOCS3
Automatic matches of the figure's words to Mus musculus gene names (unchecked): Cd28, Il7r, Cd27, Csk, Socs3

Caption: Age-related alterations in receptors and signaling molecules of CD8 T cells. Immune aging is associated with the accumulation of end-differentiated effector T cells that exhibit striking differences in the expression of signaling receptors. CD28 and CD27 expression is lost, expression of several ITIM- and ITSM-containing negative regulatory receptors is gained. Several JAK-STAT pathways are subdued, in part through the loss of the relevant cytokine receptor and in part due to increased constitutive activation of the pathway, possibly as a result of increased cytokine concentration and the corresponding increase in SOCS expression.
